One subsystem of Kulyashov2020 - Genome-Scale Metabolic Model for Geobacillus icigianus (BioModels BIOMD0000001091), a genome-scale metabolic model of Geobacillus icigianus: 8 reactions and 12 genes.
The model assigns no subsystems; reactions are grouped by the KEGG pathway of their KEGG reaction, so a group may be only a fragment of its pathway.

1. 2-phenylacetamide amidohydrolase, EC 3.5.1.4
   H2O + H+ + 2-Phenylacetamide <=> NH3 + PACT  (cytosol)
   Genes: EP10_00115

2. Phenylacetaldehyde:NAD+ oxidoreductase, EC 1.2.1.39, 1.2.1.5
   H2O + NAD + alpha-Tolualdehyde <=> H+ + NADH + PACT  (cytosol)
   Genes: EP10_12555

3. acetaldehyde:NAD+ oxidoreductase (CoA-acetylating), EC 1.2.1.10
   Acetaldehyde + CoA + NAD <=> Acetyl-CoA + H+ + NADH  (cytosol)
   Genes: KFX35751.1

4. 2-Hydroxy-6-oxonona-2,4-diene-1,9-dioate succinylhydrolase, EC 3.7.1.14, 3.7.1.-
   H2O + 2-Hydroxy-6-oxonona-2,4-diene-1,9-dioate => H+ + Oxopent-4-enoate + Succinate  (cytosol)
   Genes: EP10_11175

5. R06789, EC 3.7.1.14, 3.7.1.-
   H2O + 2-Hydroxy-6-ketononatrienedioate => Fumarate + H+ + Oxopent-4-enoate  (cytosol)
   Genes: EP10_11175

6. (S)-3-hydroxyacyl-CoA:NAD+ oxidoreductase, EC 1.1.1.157, 1.1.1.35
   (3S)-3-Hydroxyadipyl-CoA + 4 H+ + NAD <=> NADH + 3-Oxoadipyl-CoA  (cytosol)
   Genes: (EP10_12560 and KFX35510.1 and EP10_03770 and EP10_17485) or (EP10_12560 and KFX35510.1 and EP10_03770 and EP10_17485)

7. L-phenylalanine ammonia-lyase (trans-cinnamate-forming), EC 4.3.1.24, 4.3.1.5, 4.3.1.25
   L-Phenylalanine <=> (E)-Cinnamate + NH3  (cytosol)
   Genes: EP10_03315 and KFX35657.1

8. L-Phenylalanine:2-oxoglutarate aminotransferase, EC 2.6.1.57, 2.6.1.1, 2.6.1.9, 2.6.1.5, 2.6.1.58
   2-Oxoglutarate + L-Phenylalanine <=> L-Glutamate + Phenylpyruvate  (cytosol)
   Genes: KFX32681.1 and EP10_12380

Genes: EP10_00115, KFX35751.1, EP10_11175, EP10_12560, KFX35510.1, EP10_03770, EP10_17485, EP10_12555, EP10_03315, KFX35657.1, KFX32681.1, EP10_12380

Subsystem: Phenylalanine metabolism